Organism: Drosophila melanogaster

Ligands in cell-cell communication lists:
- Dh44: listed by FlyPhoneDB, FlyPhoneDB2; other; high rank; annotation
- Galphas (G protein alpha s subunit): listed by FlyPhoneDB2; other; moderate rank; prediction

Receptor: Dh44-R1